Ligand: CD74
Organism: Homo sapiens
Protein name: HLA class II histocompatibility antigen gamma chain

Receptors in cell-cell communication lists:
- ACKR3 (Atypical chemokine receptor 3): listed by Cellinker (via LIANA)
- CXCR2 (C-X-C chemokine receptor type 2): listed by Cellinker (via LIANA)
- CXCR4 (C-X-C chemokine receptor type 4): listed by Cellinker (via LIANA)